Relations of Homo sapiens LIPH in Comparative Toxicogenomics Database, through Pathway Commons
Pathway Commons computed the links between genes from records about chemicals. Many just mean that two genes share a chemical or a treatment in the cited papers.

LIPH has its expression controlled by EGF [PMID 24758408]; NOG [PMID 27188386]; TGFB1 [PMID 30165855].
LIPH is affected by 17beta-estradiol [PMID 21185374, 24758408, 28711546, 30165855, 31614463, 32145629]; 2,3,7,8-tetrachlorodibenzodioxine [PMID 20106945, 21632981]; 2-deoxy-D-glucose [PMID 33770205]; 5-fluorouracil [PMID 16709241]; Arsenic [PMID 25304211]; BKM120 [PMID 36139627]; CGP 52608 [PMID 28238834]; Glyphosate [PMID 28711546]; Lactic Acid [PMID 30851411]; N(alpha)-methyl-L-tryptophan [PMID 31054353]; N-Nitrosopyrrolidine [PMID 32234424]; S-(1,2-dichlorovinyl)-L-cysteine [PMID 35811015]; aflatoxin B1 [PMID 27153756]; aristolochic acid A [PMID 33212167]; benzo[a]pyrene [PMID 21632981, 21871943]; bisphenol A [PMID 28711546, 30816183, 32145629, 32528016]; bleomycin A2 [PMID 33770205]; butanal [PMID 26079696]; cadmium dichloride [PMID 19031917, 33770205]; cobalt dichloride [PMID 22941251]; cyclosporin A [PMID 27989131]; dorsomorphin [PMID 27188386]; hydrogen peroxide [PMID 20044591]; hydroxyurea [PMID 33770205]; nickel atom [PMID 24768652, 25583101].
LIPH is affected by nickel sulfate [PMID 22714537]; paracetamol [PMID 22230336, 26690555]; phenylmercury acetate [PMID 27188386]; propanal [PMID 26079696]; quercetin [PMID 21632981]; raloxifene hydrochloride [PMID 21185374]; silicon dioxide [PMID 23806026]; sodium arsenite [PMID 22714537]; sotorasib [PMID 36139627]; trametinib [PMID 36139627]; urethane [PMID 28818685]; valproic acid [PMID 28001369].
LIPH is in a complex with RORA.